Reaction: nitrite (MNXM107) + H(+) (MNXM1) + hypochlorous acid (MNXM733724) = Nitryl chloride (MNXM162976) + H2O (WATER)
Mass and charge balanced.
Compounds:
- nitrite (MNXM107; chebi:16301), NO2, charge -1, SMILES O=N[O-]
- H(+) (MNXM1; mnx:PROTON), H, charge 1, SMILES [H+]
- hypochlorous acid (MNXM733724; chebi:24757), HClO, charge 0, SMILES [H]OCl
- Nitryl chloride (MNXM162976; biggM:CE4881), ClNO2, charge 0, SMILES O=NOCl
- H2O (WATER; mnx:WATER), H2O, charge 0, SMILES [H]O[H]

The same reaction in each source database:
- BiGG: H2O H2O + Nitryl chloride = H+ + Nitrite + Hypochlorous acid
- BiGG: H2O H2O + Nitryl chloride = H+ + Hypochlorous acid + Nitrite
- VMH: h + Nitrite + hypochlorous acid => Water + nitryl chloride
- VMH: h + hypochlorous acid + Nitrite => Water + nitryl chloride

Names: RE2514; Peroxidase

Source identifiers: BiGG RE2514C, BiGG RE2514E, BiGG RE2514L, BiGG RE2514N, VMH RE2514C, VMH RE2514E, VMH RE2514L, VMH RE2514N
MetaNetX MNXR103688
